Glycolysis/Gluconeogenesis/Entner-Doudoroff pathway in an organism that the file does not name
Subsystem of OptFlux repository model iLB1027, a genome-scale metabolic model of an organism that the file does not name. It holds 9 reactions and 12 genes.
The model file names no subsystems; reactions are grouped by the subsystem or pathway that their identifiers have in BiGG, VMH, KEGG or MetaCyc, so a group may be only a fragment of its pathway.

- H2O + Phosphoenolpyruvate <-> 2-Phospho-D-glycerate in the chloroplast. enolase, chloroplast (EC 4.2.1.11), encoded by G_307556.
- 3-Phospho-D-glycerate <-> 2-Phospho-D-glycerate in the chloroplast. phosphoglycerate mutase, chloroplast, encoded by (G_301411 or G_305518) or G_300753.
- D-Glucose 1-phosphate + UDP-glucose -> H+ + UDP + beta-1,3-glucan in the cytoplasm. Beta-1,3-glycan synthesis, encoded by G_310952.
- D-Glucose 1-phosphate <-> D-Glucose 6-phosphate in the chloroplast. Phosphoglucomutase, chloroplast, encoded by G_301371 or G_300708.
- D-Glucose 6-phosphate <-> D-Fructose 6-phosphate in the chloroplast. Glucose-6-phosphate isomerase, chloroplast (EC 5.3.1.9), encoded by G_309436.
- H+ + Phosphoenolpyruvate + ADP -> Pyruvate + ATP in the chloroplast. pyruvate kinase, chloroplast (EC 2.7.1.40), encoded by G_300571.
- 6-Phospho-D-gluconate <-> 2-Dehydro-3-deoxy-6-phospho-D-gluconate + H2O in the mitochondrion. 6-phospho-d-gluconate hydro-lyase (EC 4.2.1.12), encoded by G_308092.
- 2-Dehydro-3-deoxy-6-phospho-D-gluconate <-> D-Glyceraldehyde 3-phosphate + Pyruvate in the mitochondrion. 3-deoxyphosphogluconate aldolase (EC 4.1.2.14, 4.1.2.55), encoded by G_305728.
- D-Glyceraldehyde 3-phosphate <-> Dihydroxyacetone phosphate in the mitochondrion. triose-phosphate isomerase_mitochondria (EC 5.3.1.1), encoded by G_301292.

Genes: G_307556, G_301411, G_305518, G_300753, G_310952, G_301371, G_300708, G_309436, G_300571, G_305728, G_308092, G_301292